# 3,6-Dimethoxy-19-norpregna-1,3,5,7,9-pentaen-20-one
KEGG compound C15029

## Properties
Formula: C22H26O3
Exact mass: 338.1882
Mol weight: 338.44

## Cross-references
PubChem: 17396026
ChEBI: 79551
NIKKAJI: J2.791.707K
